dTDP-4-dehydrorhamnose 3,4-epimerase (dTDP-4-dehydrorhamnose 3,5-epimerase, rfbC, UniProt P37745)

Organism: Escherichia coli K-12
EC: 5.1.3.13

Function
Involved in dTDP-4-dehydrorhamnose 3,5-epimerase activity. Catalyzes the epimerization of the C3' and C5'positions of dTDP-6-deoxy-D-xylo-4-hexulose, forming dTDP-6-deoxy-L-lyxo-4- hexulose.

Reactions catalysed
dTDP-4-dehydro-6-deoxy-D-glucose => dTDP-4-dehydro-β-L-rhamnose